RHEA:17433: choline dehydrogenase

Enzyme classification: EC 1.1.99.1, choline dehydrogenase
Equation: choline + A = betaine aldehyde + AH2
Participants:
- choline: CHEBI:15354; formula C5H14NO, charge 1; SMILES C[N+](C)(C)CCO
- A [hydrogen acceptor]: CHEBI:13193; formula R, charge 0; SMILES *
- betaine aldehyde: CHEBI:15710; formula C5H12NO, charge 1; SMILES C[N+](C)(C)CC=O
- AH2 [hydrogen donor]: CHEBI:17499; formula H2R, charge 0; SMILES [H]*[H]
Reaction SMILES (left to right): C[N+](C)(C)CCO.*>>[H]C(=O)C[N+](C)(C)C.[H]*[H]
Status: approved, chemically balanced.
Gene Ontology function: GO:0008812 choline dehydrogenase activity
Cross-references: Reactome R-HSA-6797961.4; EcoCyc CHD-RXN; MetaCyc CHD-RXN; KEGG R01025
General form of 1 reaction(s):
- choline + NAD(+) = betaine aldehyde + NADH + H(+) (RHEA:33051)

Enzymes curated in Swiss-Prot (122 proteins, 121 organisms):
- Escherichia coli (strain K12): betA, Oxygen-dependent choline dehydrogenase (P17444; experimental; PMID:3512525)
- Acinetobacter baumannii (strain AB0057): betA, Oxygen-dependent choline dehydrogenase (B7I895; by sequence model)
- Acinetobacter baumannii (strain AB307-0294): betA, Oxygen-dependent choline dehydrogenase (B7GYG5; by sequence model)
- Acinetobacter baumannii (strain ACICU): betA, Oxygen-dependent choline dehydrogenase (B2HV79; by sequence model)
- Acinetobacter baumannii (strain AYE): betA, Oxygen-dependent choline dehydrogenase (B0V945; by sequence model)
- Acinetobacter baumannii (strain SDF): betA, Oxygen-dependent choline dehydrogenase (B0VST3; by sequence model)
- Acinetobacter baylyi (strain ATCC 33305 / BD413 / ADP1): betA, Oxygen-dependent choline dehydrogenase (Q6FDF9; by sequence model)
- Agrobacterium fabrum (strain C58 / ATCC 33970) (Agrobacterium tumefaciens (strain C58)): betA, Oxygen-dependent choline dehydrogenase (Q8UH55; by sequence model)
- Brucella anthropi (strain ATCC 49188 / DSM 6882 / CCUG 24695 / JCM 21032 / LMG 3331 / NBRC 15819 / NCTC 12168 / Alc 37) (Ochrobactrum anthropi): betA, Oxygen-dependent choline dehydrogenase (A6X2G7; by sequence model)
- Brucella canis (strain ATCC 23365 / NCTC 10854 / RM-666): betA, Oxygen-dependent choline dehydrogenase (A9M9H8; by sequence model)
- Brucella melitensis biotype 1 (strain ATCC 23456 / CCUG 17765 / NCTC 10094 / 16M): betA, Oxygen-dependent choline dehydrogenase (Q8YFY2; by sequence model)
- Brucella ovis (strain ATCC 25840 / 63/290 / NCTC 10512): betA, Oxygen-dependent choline dehydrogenase (A5VPA6; by sequence model)
- Brucella suis (strain ATCC 23445 / NCTC 10510): betA, Oxygen-dependent choline dehydrogenase (B0CKN4; by sequence model)
- Brucella suis biovar 1 (strain 1330): betA, Oxygen-dependent choline dehydrogenase (Q8G1Z8; by sequence model)
- Burkholderia ambifaria (strain ATCC BAA-244 / DSM 16087 / CCUG 44356 / LMG 19182 / AMMD) (Burkholderia cepacia (strain AMMD)): betA, Oxygen-dependent choline dehydrogenase (Q0B711; by sequence model)
- Burkholderia ambifaria (strain MC40-6): betA, Oxygen-dependent choline dehydrogenase (B1Z034; by sequence model)
- Burkholderia cenocepacia (strain ATCC BAA-245 / DSM 16553 / LMG 16656 / NCTC 13227 / J2315 / CF5610) (Burkholderia cepacia (strain J2315)): betA, Oxygen-dependent choline dehydrogenase (B4EHJ2; by sequence model)
- Burkholderia cenocepacia (strain HI2424): betA, Oxygen-dependent choline dehydrogenase (A0B2F7; by sequence model)
- Burkholderia lata (strain ATCC 17760 / DSM 23089 / LMG 22485 / NCIMB 9086 / R18194 / 383): betA, Oxygen-dependent choline dehydrogenase (Q39A44; by sequence model)
- Burkholderia mallei (strain ATCC 23344): betA, Oxygen-dependent choline dehydrogenase (Q62CH8; by sequence model)
- Burkholderia multivorans (strain ATCC 17616 / 249): betA, Oxygen-dependent choline dehydrogenase (A9AMZ9; by sequence model)
- Burkholderia orbicola (strain AU 1054): betA, Oxygen-dependent choline dehydrogenase (Q1BQE2; by sequence model)
- Burkholderia orbicola (strain MC0-3): betA, Oxygen-dependent choline dehydrogenase (B1K707; by sequence model)
- Burkholderia pseudomallei (strain 1710b): betA, Oxygen-dependent choline dehydrogenase (Q3JLL7; by sequence model)
- Burkholderia pseudomallei (strain K96243): betA, Oxygen-dependent choline dehydrogenase (Q63KK7; by sequence model)
- Burkholderia thailandensis (strain ATCC 700388 / DSM 13276 / CCUG 48851 / CIP 106301 / E264): betA, Oxygen-dependent choline dehydrogenase (Q2T6D0; by sequence model)
- Burkholderia vietnamiensis (strain G4 / LMG 22486) (Burkholderia cepacia (strain R1808)): betA, Oxygen-dependent choline dehydrogenase (A4JJG6; by sequence model)
- Chromohalobacter israelensis (strain ATCC BAA-138 / DSM 3043 / CIP 106854 / NCIMB 13768 / 1H11) (Chromohalobacter salexigens): betA1, Oxygen-dependent choline dehydrogenase 1 (Q1QXE1; by sequence model); betA, Oxygen-dependent choline dehydrogenase (Q9L4K0; by sequence model)
- Citrobacter koseri (strain ATCC BAA-895 / CDC 4225-83 / SGSC4696): betA, Oxygen-dependent choline dehydrogenase (A8AJN0; by sequence model)
- Cronobacter sakazakii (strain ATCC BAA-894) (Enterobacter sakazakii): betA, Oxygen-dependent choline dehydrogenase (A7MFA8; by sequence model)
- Ectopseudomonas mendocina (strain ymp) (Pseudomonas mendocina): betA, Oxygen-dependent choline dehydrogenase (A4XPI5; by sequence model)
- Escherichia coli (strain 55989 / EAEC): betA, Oxygen-dependent choline dehydrogenase (B7L439; by sequence model)
- Escherichia coli (strain ATCC 8739 / DSM 1576 / NBRC 3972 / NCIMB 8545 / WDCM 00012 / Crooks): betA, Oxygen-dependent choline dehydrogenase (B1J0W6; by sequence model)
- Escherichia coli (strain K12 / DH10B): betA, Oxygen-dependent choline dehydrogenase (B1XE52; by sequence model)
- Escherichia coli (strain SE11): betA, Oxygen-dependent choline dehydrogenase (B6I074; by sequence model)
- Escherichia coli (strain SMS-3-5 / SECEC): betA, Oxygen-dependent choline dehydrogenase (B1LIJ7; by sequence model)
- Escherichia coli (strain UTI89 / UPEC): betA, Oxygen-dependent choline dehydrogenase (Q1RFM3; by sequence model)
- Escherichia coli O127:H6 (strain E2348/69 / EPEC): betA, Oxygen-dependent choline dehydrogenase (B7UJG4; by sequence model)
- Escherichia coli O139:H28 (strain E24377A / ETEC): betA, Oxygen-dependent choline dehydrogenase (A7ZI50; by sequence model)
- Escherichia coli O157:H7: betA, Oxygen-dependent choline dehydrogenase (Q8X6C6; by sequence model)
- Escherichia coli O157:H7 (strain EC4115 / EHEC): betA, Oxygen-dependent choline dehydrogenase (B5Z1R0; by sequence model)
- Escherichia coli O17:K52:H18 (strain UMN026 / ExPEC): betA, Oxygen-dependent choline dehydrogenase (B7N8L3; by sequence model)
- Escherichia coli O45:K1 (strain S88 / ExPEC): betA, Oxygen-dependent choline dehydrogenase (B7MCD0; by sequence model)
- Escherichia coli O6:H1 (strain CFT073 / ATCC 700928 / UPEC): betA, Oxygen-dependent choline dehydrogenase (Q8FKI9; by sequence model)
- Escherichia coli O6:K15:H31 (strain 536 / UPEC): betA, Oxygen-dependent choline dehydrogenase (Q0TKW1; by sequence model)
- Escherichia coli O8 (strain IAI1): betA, Oxygen-dependent choline dehydrogenase (B7M2V5; by sequence model)
- Escherichia coli O9:H4 (strain HS): betA, Oxygen-dependent choline dehydrogenase (A7ZWV4; by sequence model)
- Homo sapiens (Human): CHDH, Choline dehydrogenase, mitochondrial (Q8NE62; physiological direction left-to-right; by similarity)
- Klebsiella pneumoniae subsp. pneumoniae (strain ATCC 700721 / MGH 78578): betA, Oxygen-dependent choline dehydrogenase (A6T613; by sequence model)
- Klebsiella variicola (strain 342) (Klebsiella pneumoniae): betA, Oxygen-dependent choline dehydrogenase (B5Y008; by sequence model)
- Mesorhizobium japonicum (strain LMG 29417 / CECT 9101 / MAFF 303099) (Mesorhizobium loti (strain MAFF 303099)): betA, Oxygen-dependent choline dehydrogenase (Q985M5; by sequence model)
- Mus musculus (Mouse): Chdh, Choline dehydrogenase, mitochondrial (Q8BJ64; physiological direction left-to-right; curator inference; PMID:20371614)
- Paraburkholderia phymatum (strain DSM 17167 / CIP 108236 / LMG 21445 / STM815) (Burkholderia phymatum): betA, Oxygen-dependent choline dehydrogenase (B2JS89; by sequence model)
- Paraburkholderia phytofirmans (strain DSM 17436 / LMG 22146 / PsJN) (Burkholderia phytofirmans): betA, Oxygen-dependent choline dehydrogenase (B2TCJ8; by sequence model)
- Paraburkholderia xenovorans (strain LB400): betA, Oxygen-dependent choline dehydrogenase (Q13NG7; by sequence model)
- Pectobacterium atrosepticum (strain SCRI 1043 / ATCC BAA-672) (Erwinia carotovora subsp. atroseptica): betA, Oxygen-dependent choline dehydrogenase (Q6D6D9; by sequence model)
- Pectobacterium carotovorum subsp. carotovorum (strain PC1): betA, Oxygen-dependent choline dehydrogenase (C6DKY4; by sequence model)
- Photobacterium profundum (strain SS9): betA, Oxygen-dependent choline dehydrogenase (Q6LGH5; by sequence model)
- Proteus mirabilis (strain HI4320): betA, Oxygen-dependent choline dehydrogenase (B4EX94; by sequence model)
- Pseudomonas aeruginosa (strain ATCC 15692 / DSM 22644 / CIP 104116 / JCM 14847 / LMG 12228 / 1C / PRS 101 / PAO1): betA, Oxygen-dependent choline dehydrogenase (Q9HTJ2; by sequence model)
- Pseudomonas aeruginosa (strain LESB58): betA, Oxygen-dependent choline dehydrogenase (B7V5R3; by sequence model)
- Pseudomonas aeruginosa (strain UCBPP-PA14): betA, Oxygen-dependent choline dehydrogenase (Q02DZ0; by sequence model)
- Pseudomonas entomophila (strain DSM 28517 / CCUG 61470 / CECT 7985 / L48): betA, Oxygen-dependent choline dehydrogenase (Q1IG70; by sequence model)
- Pseudomonas fluorescens (strain ATCC BAA-477 / NRRL B-23932 / Pf-5): betA, Oxygen-dependent choline dehydrogenase (Q4K4K7; by sequence model)
- Pseudomonas fluorescens (strain Pf0-1): betA, Oxygen-dependent choline dehydrogenase (Q3K5H3; by sequence model)
- Pseudomonas fluorescens (strain SBW25): betA, Oxygen-dependent choline dehydrogenase (C3K3D3; by sequence model)
- Pseudomonas paraeruginosa (strain DSM 24068 / PA7) (Pseudomonas aeruginosa (strain PA7)): betA, Oxygen-dependent choline dehydrogenase (A6VEI3; by sequence model)
- Pseudomonas putida (strain ATCC 47054 / DSM 6125 / CFBP 8728 / NCIMB 11950 / KT2440): betA, Oxygen-dependent choline dehydrogenase (Q88CW6; by sequence model)
- Pseudomonas putida (strain ATCC 700007 / DSM 6899 / JCM 31910 / BCRC 17059 / LMG 24140 / F1): betA, Oxygen-dependent choline dehydrogenase (A5WA97; by sequence model)
- Pseudomonas putida (strain GB-1): betA, Oxygen-dependent choline dehydrogenase (B0KN19; by sequence model)
- Pseudomonas savastanoi pv. phaseolicola (strain 1448A / Race 6) (Pseudomonas syringae pv. phaseolicola (strain 1448A / Race 6)): betA, Oxygen-dependent choline dehydrogenase (Q48CM7; by sequence model)
- Pseudomonas syringae pv. syringae (strain B728a): betA, Oxygen-dependent choline dehydrogenase (Q4ZM63; by sequence model)
- Pseudomonas syringae pv. tomato (strain ATCC BAA-871 / DC3000): betA, Oxygen-dependent choline dehydrogenase (Q88AE7; by sequence model)
- Rattus norvegicus (Rat): Chdh, Choline dehydrogenase, mitochondrial (Q6UPE0; physiological direction left-to-right; curator inference; PMID:12951056)
- Rhizobium etli (strain ATCC 51251 / DSM 11541 / JCM 21823 / NBRC 15573 / CFN 42): betA, Oxygen-dependent choline dehydrogenase (Q2KB43; by sequence model)
- Rhizobium etli (strain CIAT 652): betA, Oxygen-dependent choline dehydrogenase (B3PTE0; by sequence model)
- Rhizobium johnstonii (strain DSM 114642 / LMG 32736 / 3841) (Rhizobium leguminosarum bv. viciae): betA, Oxygen-dependent choline dehydrogenase (Q1MJU4; by sequence model)
- Rhizobium leguminosarum bv. trifolii (strain WSM2304): betA, Oxygen-dependent choline dehydrogenase (B5ZUG2; by sequence model)
- Rhizobium meliloti (strain 1021) (Ensifer meliloti) (Sinorhizobium meliloti): betA, Oxygen-dependent choline dehydrogenase (P54223; by sequence model)
- Rhizobium rhizogenes (strain K84 / ATCC BAA-868) (Agrobacterium radiobacter): betA, Oxygen-dependent choline dehydrogenase (B9JBA2; by sequence model)
- Serratia proteamaculans (strain 568): betA, Oxygen-dependent choline dehydrogenase (A8GBX9; by sequence model)
- Shigella flexneri serotype 5b (strain 8401): betA, Oxygen-dependent choline dehydrogenase (Q0T7N0; by sequence model)
- Sinorhizobium fredii (strain NBRC 101917 / NGR234): betA, Oxygen-dependent choline dehydrogenase (C3MIE4; by sequence model)
- Sinorhizobium medicae (strain WSM419) (Ensifer medicae): betA, Oxygen-dependent choline dehydrogenase (A6U6Y8; by sequence model)
- Staphylococcus aureus (strain COL): betA, Oxygen-dependent choline dehydrogenase (Q5HCU1; by sequence model)
- Staphylococcus aureus (strain JH1): betA, Oxygen-dependent choline dehydrogenase (A6U4Z2; by sequence model)
- Staphylococcus aureus (strain JH9): betA, Oxygen-dependent choline dehydrogenase (A5IW37; by sequence model)
- Staphylococcus aureus (strain MRSA252): betA, Oxygen-dependent choline dehydrogenase (Q6GDJ1; by sequence model)
- Staphylococcus aureus (strain MSSA476): betA, Oxygen-dependent choline dehydrogenase (Q6G664; by sequence model)
- Staphylococcus aureus (strain MW2): betA, Oxygen-dependent choline dehydrogenase (Q8NUM0; by sequence model)
- Staphylococcus aureus (strain Mu3 / ATCC 700698): betA, Oxygen-dependent choline dehydrogenase (A7X6Z3; by sequence model)
- Staphylococcus aureus (strain Mu50 / ATCC 700699): betA, Oxygen-dependent choline dehydrogenase (P60336; by sequence model)
- Staphylococcus aureus (strain N315): betA, Oxygen-dependent choline dehydrogenase (P60337; by sequence model)
- Staphylococcus aureus (strain NCTC 8325 / PS 47): betA, Oxygen-dependent choline dehydrogenase (Q2FV11; by sequence model)
- Staphylococcus aureus (strain Newman): betA, Oxygen-dependent choline dehydrogenase (A6QK99; by sequence model)
- Staphylococcus aureus (strain USA300 / TCH1516): betA, Oxygen-dependent choline dehydrogenase (A8Z5A4; by sequence model)
- Staphylococcus aureus (strain USA300): betA, Oxygen-dependent choline dehydrogenase (Q2FDP9; by sequence model)
- Staphylococcus aureus (strain bovine RF122 / ET3-1): betA, Oxygen-dependent choline dehydrogenase (Q2YWJ5; by sequence model)
- Staphylococcus epidermidis (strain ATCC 12228 / FDA PCI 1200): betA, Oxygen-dependent choline dehydrogenase (Q8CMY2; by sequence model)
- Staphylococcus epidermidis (strain ATCC 35984 / DSM 28319 / BCRC 17069 / CCUG 31568 / BM 3577 / RP62A): betA, Oxygen-dependent choline dehydrogenase (Q5HL11; by sequence model)
- Staphylococcus haemolyticus (strain JCSC1435): betA, Oxygen-dependent choline dehydrogenase (Q4L9D7; by sequence model)
- Staphylococcus saprophyticus subsp. saprophyticus (strain ATCC 15305 / DSM 20229 / NCIMB 8711 / NCTC 7292 / S-41): betA, Oxygen-dependent choline dehydrogenase (Q4A0Q1; by sequence model)
- Staphylococcus xylosus: betA, Oxygen-dependent choline dehydrogenase (Q9X2M2; by sequence model)
- Stenotrophomonas maltophilia (strain K279a): betA, Oxygen-dependent choline dehydrogenase (B2FQ89; by sequence model)
- Stenotrophomonas maltophilia (strain R551-3): betA, Oxygen-dependent choline dehydrogenase (B4SHV9; by sequence model)
- Vibrio campbellii (strain ATCC BAA-1116): betA, Oxygen-dependent choline dehydrogenase (A7N2P9; by sequence model)
- Vibrio vulnificus (strain CMCP6): betA, Oxygen-dependent choline dehydrogenase (Q8D3K2; by sequence model)
- Vibrio vulnificus (strain YJ016): betA, Oxygen-dependent choline dehydrogenase (Q7MF12; by sequence model)
- Xanthomonas campestris pv. campestris (strain 8004): betA, Oxygen-dependent choline dehydrogenase (Q4UYN5; by sequence model)
- Xanthomonas campestris pv. campestris (strain ATCC 33913 / DSM 3586 / NCPPB 528 / LMG 568 / P 25): betA, Oxygen-dependent choline dehydrogenase (Q8P5D7; by sequence model)
- Xanthomonas campestris pv. campestris (strain B100): betA, Oxygen-dependent choline dehydrogenase (B0RNU9; by sequence model)
- Xanthomonas citri pv. citri (strain 306): betA, Oxygen-dependent choline dehydrogenase (Q8PPG8; by sequence model)
- Xanthomonas euvesicatoria pv. vesicatoria (strain 85-10) (Xanthomonas campestris pv. vesicatoria): betA, Oxygen-dependent choline dehydrogenase (Q3BXK8; by sequence model)
- Yersinia pestis: betA, Oxygen-dependent choline dehydrogenase (Q8ZGW0; by sequence model)
- Yersinia pestis (strain Pestoides F): betA, Oxygen-dependent choline dehydrogenase (A4TNP2; by sequence model)
- Yersinia pestis bv. Antiqua (strain Antiqua): betA, Oxygen-dependent choline dehydrogenase (Q1C932; by sequence model)
- Yersinia pestis bv. Antiqua (strain Nepal516): betA, Oxygen-dependent choline dehydrogenase (Q1CFR7; by sequence model)
- Yersinia pseudotuberculosis serotype I (strain IP32953): betA, Oxygen-dependent choline dehydrogenase (Q66D54; by sequence model)
- Yersinia pseudotuberculosis serotype IB (strain PB1/+): betA, Oxygen-dependent choline dehydrogenase (B2K8U4; by sequence model)
- Yersinia pseudotuberculosis serotype O:1b (strain IP 31758): betA, Oxygen-dependent choline dehydrogenase (A7FKL6; by sequence model)
- Yersinia pseudotuberculosis serotype O:3 (strain YPIII): betA, Oxygen-dependent choline dehydrogenase (B1JSR0; by sequence model)

Literature: PMID:12466265, PMID:12676692
